Pathway figure: Recent Research Progress in Taxol Biosynthetic Pathway and Acylation Reactions Mediated by Taxus Acyltransferases
Paper: Recent Research Progress in Taxol Biosynthetic Pathway and Acylation Reactions Mediated by Taxus Acyltransferases. Tao Wang, et al. Molecules. 2021 May;26(10):2855. PMC8151764, F2

Caption: Putative intermediate steps of the taxol pathway. (A) T2αOH- and T7βOH-mediated hydroxylation reactions. (B) T9αOH-mediated hydroxylation reaction in Ginkgo biloba cells.
